MNXR202938: reaction in the MetaNetX namespace

Reaction: a 1,2-diacyl-sn-glycerol + H(+) + glycerol 1-phosphate = a 1,2-diacyl-sn-glycero-3-phosphoglycerol + H2O
Mass and charge balanced.

The same reaction in each source database:
- Rhea 78967: a 1,2-diacyl-sn-glycero-3-phosphoglycerol + H2O = glycerol 1-phosphate + a 1,2-diacyl-sn-glycerol + H(+)
